A drug

## Properties
* Type: Antibody-drug conjugate

## Efficacy
* Antineoplastic

## Targets
* DLL3

## Pathways of the targets
* Notch signaling pathway (hsa04330)
* Th1 and Th2 cell differentiation (hsa04658)
* Pathways in cancer (hsa05200)

Name of this drug: Rovalpituzumab tesirine (USAN/INN)
KEGG drug D10981

## Classification
* Target-based classification of drugs > Not elsewhere classified > Environmental information processing > Notch signaling > DLL3

## Cross-references
* CAS: 1613313-09-9
* PubChem: 350078334
